oridonin
Rattus norvegicus, Comparative Toxicogenomics Database, MeSH C011959

Oridonin results in increased expression of protein:
- Hmox1, Il10, Tgfb1 (PMID 18351433)

Oridonin results in decreased expression of protein:
- Ifng, Il2 (PMID 18351433)

Oridonin results in increased expression of mRNA:
- Hmox1 (PMID 18351433)

Interactions in context:
- oridonin inhibits the reaction [1-Methyl-4-phenylpyridinium results in increased expression of BAX mRNA] (PMID 31430510)
- oridonin inhibits the reaction [Kainic Acid results in increased expression of BAX mRNA] (PMID 31430510)
- oridonin inhibits the reaction [1-Methyl-4-phenylpyridinium results in decreased expression of BCL2 mRNA] (PMID 31430510)
- oridonin inhibits the reaction [Kainic Acid results in decreased expression of BCL2 mRNA] (PMID 31430510)
- oridonin inhibits the reaction [1-Methyl-4-phenylpyridinium results in increased activity of CASP3 protein] (PMID 31430510)
- oridonin inhibits the reaction [Kainic Acid results in increased activity of CASP3 protein] (PMID 31430510)
- oridonin inhibits the reaction [1-Methyl-4-phenylpyridinium results in decreased activity of CAT protein] (PMID 31430510)
- oridonin inhibits the reaction [Kainic Acid results in decreased activity of CAT protein] (PMID 31430510)
- oridonin inhibits the reaction [Kainic Acid results in decreased expression of GLUL mRNA] (PMID 31430510)
- oridonin inhibits the reaction [1-Methyl-4-phenylpyridinium results in decreased activity of GSR protein] (PMID 31430510)
- oridonin inhibits the reaction [Kainic Acid results in decreased activity of GSR protein] (PMID 31430510)
- oridonin results in increased expression of and results in increased activity of HMOX1 protein (PMID 18351433)
- oridonin inhibits the reaction [1-Methyl-4-phenylpyridinium results in increased expression of IL1B protein] (PMID 31430510)
- oridonin inhibits the reaction [Kainic Acid results in increased expression of IL1B protein] (PMID 31430510)
- oridonin inhibits the reaction [1-Methyl-4-phenylpyridinium results in increased expression of IL6 protein] (PMID 31430510)
- oridonin inhibits the reaction [Kainic Acid results in increased expression of IL6 protein] (PMID 31430510)
- oridonin inhibits the reaction [1-Methyl-4-phenylpyridinium results in increased expression of PTGS2 protein] (PMID 31430510)
- oridonin inhibits the reaction [Kainic Acid results in increased expression of PTGS2 protein] (PMID 31430510)
- oridonin inhibits the reaction [1-Methyl-4-phenylpyridinium results in decreased expression of TH mRNA] (PMID 31430510)
- oridonin inhibits the reaction [1-Methyl-4-phenylpyridinium results in increased expression of TNF protein] (PMID 31430510)
- oridonin inhibits the reaction [Kainic Acid results in increased expression of TNF protein] (PMID 31430510)

Effects on cell and tissue processes:
- oridonin inhibits the reaction [1-Methyl-4-phenylpyridinium results in decreased cellular metabolic process], in PC12 Cells, Neurons (PMID 31430510)
- oridonin inhibits the reaction [Kainic Acid results in decreased cellular metabolic process], in PC12 Cells, Neurons (PMID 31430510)
- oridonin inhibits the reaction [1-Methyl-4-phenylpyridinium results in increased cellular response to DNA damage stimulus], in PC12 Cells, Neurons (PMID 31430510)
- oridonin inhibits the reaction [Kainic Acid results in increased cellular response to DNA damage stimulus], in PC12 Cells, Neurons (PMID 31430510)
- oridonin inhibits the reaction [1-Methyl-4-phenylpyridinium results in decreased dopamine biosynthetic process], in PC12 Cells, Neurons (PMID 31430510)
- oridonin inhibits the reaction [[Kainic Acid results in increased glutamate biosynthetic process] which results in increased abundance of Glutamic Acid], in PC12 Cells, Neurons (PMID 31430510)
- oridonin inhibits the reaction [[Kainic Acid results in decreased glutamine biosynthetic process] which results in decreased abundance of Glutamine], in PC12 Cells, Neurons (PMID 31430510)
- oridonin inhibits the reaction [1-Methyl-4-phenylpyridinium results in decreased glutathione biosynthetic process], in PC12 Cells, Neurons (PMID 31430510)
- oridonin inhibits the reaction [Kainic Acid results in decreased glutathione biosynthetic process], in PC12 Cells, Neurons (PMID 31430510)
- oridonin inhibits the reaction [1-Methyl-4-phenylpyridinium results in decreased glutathione peroxidase activity], in PC12 Cells, Neurons (PMID 31430510)
- oridonin inhibits the reaction [Kainic Acid results in decreased glutathione peroxidase activity], in PC12 Cells, Neurons (PMID 31430510)
- oridonin inhibits the reaction [1-Methyl-4-phenylpyridinium results in increased positive regulation of NF-kappaB transcription factor activity], in PC12 Cells, Neurons (PMID 31430510)
- oridonin inhibits the reaction [Kainic Acid results in increased positive regulation of NF-kappaB transcription factor activity], in PC12 Cells, Neurons (PMID 31430510)
- oridonin inhibits the reaction [[1-Methyl-4-phenylpyridinium results in increased prostaglandin biosynthetic process] which results in increased abundance of Dinoprostone], in PC12 Cells, Neurons (PMID 31430510)
- oridonin inhibits the reaction [[Kainic Acid results in increased prostaglandin biosynthetic process] which results in increased abundance of Dinoprostone], in PC12 Cells, Neurons (PMID 31430510)
- oridonin inhibits the reaction [1-Methyl-4-phenylpyridinium results in decreased P-type sodium:potassium-exchanging transporter activity], in PC12 Cells, Neurons (PMID 31430510)
- oridonin inhibits the reaction [Kainic Acid results in decreased P-type sodium:potassium-exchanging transporter activity], in PC12 Cells, Neurons (PMID 31430510)
- oridonin inhibits the reaction [1-Methyl-4-phenylpyridinium results in increased reactive oxygen species biosynthetic process], in PC12 Cells, Neurons (PMID 31430510)
- oridonin inhibits the reaction [Kainic Acid results in increased reactive oxygen species biosynthetic process], in PC12 Cells, Neurons (PMID 31430510)
